Relations of Homo sapiens TMEM184B in Comparative Toxicogenomics Database, through Pathway Commons

TMEM184B is affected by 2,3,7,8-tetrachlorodibenzodioxine [PMID 14761676, 21296121, 32109520]; 3,3',5-triiodo-L-thyronine [PMID 14761676]; Aflatoxin B2 alpha [PMID 30157460]; Delta(9)-tetrahydrocannabinol [PMID 29691375]; FR900359 [PMID 37730182]; Resveratrol [PMID 23557933]; aflatoxin B1 [PMID 30157460]; all-trans-retinoic acid [PMID 33167477]; benzo[a]pyrene [PMID 27901495, 30157460]; benzo[e]pyrene [PMID 30157460]; dicrotophos [PMID 28302478]; doxorubicin [PMID 29803840]; methapyrilene [PMID 30157460]; ozone [PMID 35430440]; paracetamol [PMID 22230336, 29067470, 33387578]; temozolomide [PMID 31758290]; valproic acid [PMID 15901671, 21427059, 23179753].